Organism: Homo sapiens
Source: GO Intercell, mainclass

Members (1783):
2, A0AAG2SWI5, A2M, A2ML1, AADACL2, AARS1, AASDHPPT, ABCA3, ABCB1, ABCB11, ABCB4, ABCB6, ABCC1, ABCC11, ABCC6, ABHD14B, ABHD15, ABHD8, ABI1, ABO, ACAA1, ACAT1, ACAT2, ACE, ACE2, ACHE, ACLY, ACO1, ACOT11, ACOT7, ACP1, ACP2, ACP3, ACP7, ACR, ACSL4, ACSM1, ACTA1, ACTA2, ACTB, ACTC1, ACTG1, ACTG2, ACY1, ACY3, ADA2, ADAM10, ADAM12, ADAM15, ADAM23
ADAM28, ADAM9, ADAMDEC1, ADAMTS1, ADAMTS10, ADAMTS12, ADAMTS13, ADAMTS14, ADAMTS15, ADAMTS16, ADAMTS17, ADAMTS18, ADAMTS19, ADAMTS2, ADAMTS20, ADAMTS3, ADAMTS4, ADAMTS5, ADAMTS6, ADAMTS7, ADAMTS8, ADAMTS9, ADAMTSL1, ADAMTSL2, ADCY1, ADCY10, ADCYAP1, ADGRB3, ADGRV1, ADH5, ADH6, ADIPOQ, ADPGK, ADPRH, ADSS2, AEBP1, AGA, AGAP2, AGL, AGO2, AGRN, AGT, AHCY, AHCYL1, AHSG, AIFM2, AK1, AK2, AKR1A1, AKR1B1
AKR1B10, AKR1C1, AKR1C3, AKR1C4, AKR7A2, AKR7A3, AKR7L, ALAD, ALDH1A1, ALDH1A3, ALDH1L1, ALDH1L2, ALDH2, ALDH3A1, ALDH3B1, ALDH7A1, ALDH8A1, ALDH9A1, ALDOA, ALDOB, ALDOC, ALK, ALKAL1, ALKAL2, ALOX12, ALOX15B, ALOX5, ALPG, ALPI, ALPL, AMBP, AMPD3, AMY1A, AMY1B, AMY1C, AMY2A, AMY2B, ANG, ANGPT1, ANGPT4, ANGPTL3, ANGPTL4, ANOS1, ANPEP, ANXA1, ANXA2, ANXA2P2, ANXA3, ANXA4, ANXA5
AOAH, AOC1, AOX1, APAF1, APEH, APLP2, APOA1, APOA2, APOA4, APOA5, APOC1, APOC2, APOC3, APOE, APOH, APP, APRT, AREG, ARF1, ARF3, ARF4, ARF5, ARF6, ARG1, ARHGAP1, ARHGAP23, ARHGAP45, ARHGAP9, ARHGDIA, ARHGDIB, ARHGEF12, ARHGEF18, ARL15, ARL3, ARL6, ARL8A, ARL8B, ARRDC4, ARSA, ARSB, ARSF, ARSG, ARSI, ARSJ, ARSK, ARSL, ART3, ART4, ART5, ASAH1
ASAH2, ASL, ASS1, ASTL, ATAD2, ATG7, ATIC, ATP1A1, ATP1A2, ATP1A3, ATP2B1, ATP2B2, ATP2B3, ATP4A, ATP5F1A, ATP5F1B, ATP6V0C, ATP6V1A, ATP6V1G1, ATP6V1H, ATP8A1, AVP, AXL, AZGP1, AZU1, B3GAT1, B3GAT3, B3GNT8, B4GALT1, B4GALT3, B4GALT4, B4GAT1, BBOX1, BCHE, BCR, BDH2, BHMT, BHMT2, BIVM, BLMH, BLOC1S1, BLVRA, BLVRB, BMP1, BMP2, BMP4, BMP7, BMPR2, BPGM, BPTF
BRPF3, BST1, BST2, BTC, BTD, C11orf54, C1GALT1C1, C1QBP, C1R, C1RL, C1S, C2, C3, C3P1, C4A, C4B, C5, C9orf72, CA1, CA11, CA2, CA4, CA6, CAB39, CABP1, CAD, CALCA, CALM1, CALML5, CAMK4, CAND1, CANT1, CAP1, CAPN1, CAPN2, CAPN5, CAPN7, CAPNS1, CARD11, CASP4, CASP7, CAT, CBR1, CBR3, CCDC88C, CCL2, CCL3, CCL5, CCL8, CCT2
CCT3, CCT4, CCT5, CCT6A, CCT7, CCT8, CD101, CD109, CD27, CD300A, CD38, CD40LG, CD74, CDA, CDC37, CDC42, CDC42BPA, CDC42BPB, CDK1, CDK13, CDKL1, CEACAM1, CEL, CELA1, CELA2A, CELA2B, CELA3A, CELA3B, CEMIP, CEMIP2, CES1P1, CES3, CES4A, CES5A, CFB, CFD, CFI, CHEK1, CHI3L1, CHI3L2, CHIA, CHIT1, CHMP1A, CHMP6, CHP1, CHST14, CHST9, CHSY1, CIB1, CILP
CILP2, CKB, CKM, CLCA1, CLCA2, CLCA4, CLIC1, CLIC3, CLIC4, CLIC5, CLIC6, CLN5, CLPS, CLPSL1, CLPSL2, CLU, CMA1, CMBL, CMPK1, CNDP1, CNDP2, CNOT1, CNP, COASY, COL28A1, COL4A3, COL6A3, COL7A1, COMT, COPS8, CORIN, CP, CPA1, CPA2, CPA3, CPA4, CPA5, CPA6, CPAMD8, CPB1, CPB2, CPD, CPE, CPM, CPN1, CPN2, CPNE1, CPNE3, CPO, CPPED1
CPQ, CPVL, CPXM1, CPXM2, CPZ, CR1, CRACR2A, CRB2, CRELD2, CRIM1, CRIPTO, CRK, CRY2, CRYL1, CRYM, CRYZ, CS, CSK, CSN2, CSNK2B, CST1, CST11, CST2, CST3, CST4, CST5, CST6, CST7, CST8, CST9, CST9L, CST9LP1, CSTA, CSTB, CSTL1, CTBS, CTDSP1, CTDSPL, CTH, CTHRC1, CTNND1, CTRB1, CTRB2, CTRL, CTSA, CTSB, CTSC, CTSD, CTSF, CTSG
CTSH, CTSK, CTSL, CTSO, CTSS, CTSV, CTSW, CTSZ, CUL3, CXCL1, CXCL10, CYB5R1, CYB5R3, CYBRD1, CYP2J2, CYP4A22, DAG1, DAO, DARS1, DBH, DBNL, DCD, DCXR, DDAH1, DDAH2, DDC, DDR1, DDT, DDTL, DDX11, DDX19B, DDX23, DDX3X, DDX5, DEFB114, DERA, DHH, DHRS11, DHRS13, DHRS4L2, DHRSX, DHX36, DICER1, DIPK2A, DLG1, DNAH1, DNAH11, DNAH5, DNAH9, DNAJA1
DNAJC3, DNASE1, DNASE1L1, DNASE1L2, DNASE1L3, DNASE2, DNASE2B, DNHD1, DNM1, DNM2, DNM3, DNPEP, DNPH1, DOCK10, DOCK2, DPEP1, DPP3, DPP4, DPP7, DPYS, DPYSL2, DPYSL3, DUOX2, DUSP26, DUT, DYNC1H1, DYNC2H1, ECE1, ECH1, ECM1, EEF1A1, EEF1A1P5, EEF2, EFEMP1, EFNA4, EGF, EGFR, EHD2, EIF2S3, EIF3H, EIF4A1, ELANE, ELFN2, ENDOD1, ENDOU, ENO1, ENO2, ENO3, ENOX1, ENOX2
ENPEP, ENPP1, ENPP2, ENPP3, ENPP4, ENPP5, ENPP6, ENTPD1, ENTPD2, ENTPD5, ENTPD6, EPGN, EPHA10, EPHA3, EPHB1, EPHB2, EPHB3, EPHB4, EPHB6, EPHX2, EPO, EPPIN, EPS8L1, EPS8L2, EPX, ERAP1, ERBB3, ERBB4, EREG, ERO1A, ERP44, ESD, EXOSC9, EXT2, EXTL2, F10, F11, F12, F13A1, F2, F2RL2, F3, F7, F8, F9, FAF2, FAH, FAM20A, FAM20C, FAP
FASN, FBL, FBLN1, FBP1, FBP2, FETUB, FGF1, FGF16, FGF18, FGF2, FGF23, FGFR1, FGFR2, FGFR3, FGFR4, FGR, FH, FIGNL1, FKBP4, FKBP5, FKRP, FKTN, FLT1, FLT4, FN1, FOLH1, FOLH1B, FRK, FRMD7, FTCD, FTH1, FUCA1, FUCA2, FURIN, FUT1, FUT2, FUT3, FUT6, FUT8, G6PD, GAA, GAL3ST4, GALK1, GALM, GALNS, GALNT1, GALNT2, GALNT3, GALNT4, GALNT7
GANAB, GAPDH, GARS1, GART, GAS6, GATD1, GATM, GBA1, GBE1, GBP1, GBP6, GCNT1, GCNT3, GDF10, GDF2, GDI2, GDPD3, GET3, GFER, GFOD2, GFPT1, GFUS, GGACT, GGCT, GGH, GGT1, GGT2P, GGT3P, GGT6, GGTLC2, GGTLC3, GHDC, GHR, GHRL, GK, GK2, GLA, GLB1, GLB1L, GLB1L2, GLO1, GLRX, GLT1D1, GLUL, GM2A, GMDS, GMFG, GMPPA, GNA11, GNA13
GNA14, GNAI1, GNAI2, GNAI3, GNAL, GNAQ, GNAS, GNB1, GNB2, GNB3, GNG5, GNL1, GNPDA1, GNS, GOT1, GOT2, GPD1, GPD1L, GPI, GPIHBP1, GPLD1, GPRC5A, GPRC5B, GPRC5C, GPRC5D, GPT, GPX3, GPX4, GPX5, GPX6, GPX7, GRB2, GREM1, GRHPR, GRIPAP1, GRN, GSR, GSS, GSTA1, GSTA2, GSTA3, GSTA5, GSTK1, GSTM2, GSTM3, GSTO1, GSTO2, GSTP1, GSTT1, GSTT2
GSTT2B, GTPBP2, GUCA2A, GUCA2B, GUSB, GYG1, GZMA, GZMB, GZMH, GZMK, GZMM, HABP2, HAS2, HAS3, HBA2, HBB, HBEGF, HBS1L, HDHD2, HEG1, HEXA, HEXB, HEXD, HGD, HGF, HGFAC, HGS, HINT1, HJV, HK3, HLA-DRB1, HMGB1, HMOX1, HMSD, HNMT, HP, HPD, HPGD, HPN, HPR, HPRT1, HPSE, HPSE2, HRG, HSD11B1L, HSP90AA1, HSP90AA2P, HSP90AB1, HSP90AB2P, HSP90AB3P
HSP90B1, HSPA13, HSPA1A, HSPA1B, HSPA1L, HSPA2, HSPA5, HSPA6, HSPA7, HSPA8, HSPA9, HSPB1, HSPBP1, HSPD1, HTRA1, HTRA3, HTRA4, HUWE1, HYAL1, HYAL3, IARS1, IDE, IDH1, IDH2, IDUA, IFI30, IFNB1, IFNG, IGF1, IGF2, IGF2R, IGFBP2, IGFBP3, IHH, IL1B, IL1R1, IL1RAP, IL1RL1, IL2, IL4I1, IL6ST, IMPDH1, IMPDH2, INS, INSR, INTS11, IQGAP1, IQGAP2, IRAK4, IRF2BPL
ITCH, ITGA1, ITGB1, ITGB3, ITIH1, ITIH2, ITIH3, ITIH4, ITIH5, ITIH6, ITSN2, JADE2, KALRN, KARS1, KAT2A, KCMF1, KDM4D, KDR, KDSR, KHK, KIF12, KIF27, KIF3A, KIF3B, KIFC3, KIT, KL, KLK1, KLK10, KLK11, KLK12, KLK13, KLK14, KLK15, KLK2, KLK3, KLK4, KLK5, KLK6, KLK7, KLK8, KLK9, KLKB1, KMO, KNG1, KRIT1, LALBA, LAMTOR1, LAMTOR3, LAP3
LCAT, LCK, LCN1, LDHA, LDHAL6A, LDHB, LDHC, LEP, LFNG, LGALS3, LGMN, LILRA5, LILRB4, LIPC, LIPF, LIPG, LIPH, LIPI, LIPK, LIPM, LIPN, LNPEP, LOX, LOXL1, LOXL2, LOXL3, LOXL4, LPA, LPL, LPO, LRCOL1, LRP6, LRRK2, LTA4H, LTBP1, LTBP4, LTF, LVRN, LXN, LYG1, LYG2, LYN, LYPLA1, LYPLA2, LYZ, LYZL1, LYZL2, LYZL4, LYZL6, MACROH2A1
MAN1A1, MAN1A2, MAN1B1, MAN1C1, MAN2A1, MAN2B1, MAN2B2, MAP2K2, MAPK1, MAPK14, MAPK15, MAPKAPK2, MARK3, MARS1, MASP1, MASP2, MAT2B, MB, MBLAC2, MCF2L, MDH1, MDH2, MEP1A, MEP1B, MERTK, MEST, MET, METTL24, MFNG, MGAM, MGAT1, MGAT4A, MGAT5, MGRN1, MID2, MIF, MINK1, MINPP1, MME, MMEL1, MMP1, MMP10, MMP11, MMP12, MMP13, MMP14, MMP15, MMP16, MMP17, MMP19
MMP2, MMP20, MMP21, MMP23B, MMP24, MMP25, MMP26, MMP28, MMP3, MMP7, MMP8, MMP9, MOB1A, MOB1B, MOGS, MON2, MOV10, MOXD1, MOXD2P, MPI, MPO, MPST, MSRA, MST1, MST1L, MSTN, MT-RNR1, MT3, MTAP, MTHFD1, MTHFD2, MTMR2, MTMR4, MVP, MYH10, MYH11, MYH13, MYH14, MYH3, MYH9, MYL6, MYO15A, MYO1B, MYO1C, MYO1D, MYO1E, MYO1G, MYO5A, MYO5B, MYO5C
MYO6, NAA16, NAA50, NAAA, NAGA, NAGK, NAGLU, NAMPT, NANS, NAPEPLD, NAPRT, NAPSA, NARS1, NAXE, NCCRP1, NCKAP1L, NCOA3, NCSTN, NDUFAF7, NEDD4, NEDD4L, NEK10, NEU1, NGF, NHERF1, NHLRC3, NIPBL, NIT2, NLN, NLRP3, NME1, NME2, NME2P1, NME5, NME7, NOTCH1, NOTUM, NOX3, NPEPPS, NPEPPSL1, NPPA, NPPB, NPPC, NQO2, NRAS, NRG1, NRG3, NRP1, NRP2, NSUN2
NT5C, NT5E, NUCB1, NUCB2, NUDT5, NUDT9, OAS1, OAS3, OAZ3, OC90, ODAM, OLA1, OPRPN, OTOG, OTOGL, OTUB1, OVCH1, OVCH2, OVGP1, OVOS1, OXSR1, P3H1, P4HB, PADI2, PAFAH1B2, PAICS, PAM, PAPLN, PAPPA, PAPPA2, PARK7, PARP4, PBLD, PCBD1, PCK1, PCMT1, PCNA, PCOLCE, PCOLCE2, PCSK1, PCSK1N, PCSK2, PCSK5, PCSK6, PCSK9, PCYOX1, PCYOX1L, PDCD10, PDCD5, PDE4C
PDE8A, PDGFB, PDGFRL, PDIA3, PDIA4, PDIA6, PDXK, PEBP1, PEPD, PEX1, PFAS, PFKL, PFKP, PFN2, PGA3, PGA4, PGA5, PGAM1, PGAM2, PGAM4, PGAP6, PGC, PGD, PGK1, PGK2, PGLS, PGLYRP1, PGLYRP2, PGLYRP3, PGLYRP4, PGM1, PGM2, PHGDH, PHOSPHO1, PHPT1, PI15, PI16, PI3, PI4KA, PIBF1, PIK3C2A, PIK3IP1, PINLYP, PIP, PIP4K2C, PKDCC, PKLR, PKM, PLA1A, PLA2G10
PLA2G12A, PLA2G12B, PLA2G15, PLA2G1B, PLA2G2A, PLA2G2C, PLA2G2D, PLA2G2E, PLA2G2F, PLA2G3, PLA2G4B, PLA2G5, PLA2G6, PLA2G7, PLA2R1, PLAA, PLAT, PLAU, PLBD1, PLBD2, PLCB1, PLCD1, PLCG2, PLD3, PLEK, PLG, PLOD1, PLOD2, PLOD3, PLPP1, PLSCR1, PLXNB1, PLXNB2, PM20D1, PMPCA, PMVK, PNLIP, PNLIPRP1, PNLIPRP2, PNLIPRP3, PNP, PON1, PON2, PON3, POP1, PPA1, PPIA, PPIAL4A, PPIB, PPIC
PPIE, PPM1L, PPP1CA, PPP1CB, PPP1R7, PPP2CA, PPP2R1A, PPP2R1B, PPT1, PPT2, PRCP, PRDX1, PRDX2, PRDX4, PRDX5, PRDX6, PREP, PRKACA, PRKACB, PRKAG2, PRKAG3, PRKAR2A, PRKAR2B, PRKCA, PRKCB, PRKCD, PRKCH, PRKCI, PRKCZ, PRKRIP1, PRLR, PRNP, PROC, PROM2, PROS1, PROZ, PRRG1, PRRG2, PRRG3, PRRG4, PRSS1, PRSS12, PRSS2, PRSS21, PRSS22, PRSS23, PRSS27, PRSS29P, PRSS3, PRSS33
PRSS36, PRSS37, PRSS38, PRSS3P2, PRSS41, PRSS42P, PRSS45P, PRSS47P, PRSS48, PRSS51, PRSS53, PRSS54, PRSS56, PRSS57, PRSS58, PRSS8, PRTN3, PRXL2B, PSAP, PSAT1, PSMA6, PSMB5, PSMB6, PSMB7, PSMB8, PSMB9, PSMC2, PSMC3, PSMC5, PSMC6, PSMD1, PSMD14, PSMD2, PSMD3, PSMD7, PSME1, PSME2, PTEN, PTER, PTGDS, PTGES2, PTGR1, PTGS1, PTN, PTPA, PTPN13, PTPN23, PTPN6, PTPRA, PTPRC
PTPRD, PTPRF, PTPRG, PTPRJ, PTPRO, PTPRR, PTPRS, PTPRZ1, PXDN, PXDNL, PYCARD, PYGB, PYGL, PYGM, PZP, QDPR, QPCT, QPRT, QSOX1, QSOX2, R3HDML, RAB10, RAB11A, RAB11B, RAB13, RAB14, RAB15, RAB17, RAB19, RAB1A, RAB1B, RAB21, RAB22A, RAB25, RAB27A, RAB27B, RAB29, RAB2A, RAB2B, RAB34, RAB35, RAB3A, RAB3B, RAB3D, RAB3GAP1, RAB43, RAB4A, RAB5A, RAB5B, RAB5C
RAB6A, RAB7A, RAB8A, RAB8B, RAB9A, RAC1, RAC2, RAC3, RACGAP1, RACK1, RALA, RALB, RALGAPA2, RAN, RAP1A, RAP1B, RAP1GDS1, RAP2B, RAP2C, RAPGEF3, RARRES1, RARS1, RASAL3, RBL2, RBP3, RECK, RELN, REN, RENBP, REXO5, RFC1, RFNG, RHEB, RHOA, RHOB, RHOBTB3, RHOC, RHOF, RHOG, RHOJ, RHOQ, RIDA, RLN2, RNASE1, RNASE10, RNASE11, RNASE12, RNASE13, RNASE2, RNASE3
RNASE4, RNASE6, RNASE7, RNASE8, RNASE9, RNASET2, RNF11, RNH1, RNLS, RNPEP, ROCK1, RP2, RPE, RPL11, RPL23, RPL5, RPS2, RPS20, RPS3, RRAS, RRAS2, RSPRY1, RSU1, RTN4R, RUVBL1, RUVBL2, S100A10, S100A12, SARS1, SAT2, SCCPDH, SCG5, SCGB1A1, SCPEP1, SCRIB, SCRN2, SELENBP1, SEMA4D, SEMG1, SEMG2, SEPTIN2, SEPTIN7, SERINC2, SERPINA1, SERPINA10, SERPINA11, SERPINA12, SERPINA13P, SERPINA2, SERPINA3
SERPINA4, SERPINA5, SERPINA6, SERPINA7, SERPINA9, SERPINB1, SERPINB10, SERPINB11, SERPINB12, SERPINB13, SERPINB2, SERPINB3, SERPINB4, SERPINB5, SERPINB6, SERPINB7, SERPINB8, SERPINB9, SERPINC1, SERPIND1, SERPINE1, SERPINE2, SERPINE3, SERPINF1, SERPINF2, SERPING1, SERPINH1, SERPINI1, SERPINI2, SFN, SFRP1, SFRP2, SGSH, SH3BGRL3, SH3BP4, SHH, SHMT1, SHMT2, SI, SIAE, SIPA1L3, SIRPA, SLC27A2, SLIT2, SLK, SLPI, SMARCA4, SMC2, SMO, SMPD1
SMPD3, SMPDL3A, SMPDL3B, SMR3A, SMR3B, SMS, SMURF1, SNCA, SND1, SNF8, SNX18, SNX9, SOD1, SOD2, SOD3, SORD, SORL1, SOSTDC1, SPACA3, SPACA5B, SPAST, SPINK1, SPINK13, SPINK14, SPINK2, SPINK4, SPINK5, SPINK6, SPINK7, SPINK8, SPINK9, SPINT1, SPINT2, SPINT3, SPINT4, SPOCK1, SPOCK2, SPOCK3, SPP2, SPPL2A, SPR, SRC, SRPRA, SSBP1, SSH2, SSPOP, ST14, ST3GAL1, ST3GAL2, ST3GAL3
ST3GAL4, ST3GAL6, ST6GAL1, ST8SIA2, ST8SIA4, STAMBP, STEAP4, STK10, STK11, STK24, STK25, STK26, STK36, STMN1, STX4, SUCLA2, SULF1, SULF2, SULT2B1, SVBP, SYAP1, TALDO1, TAOK1, TARS1, TBC1D10A, TBC1D15, TBC1D21, TCP1, TEK, TENM1, TEX14, TFPI, TFPI2, TGFA, TGFB1, TGFBR2, TGFBR3, TGM1, TGM2, TGM3, TGM4, TGS1, THBS1, THNSL2, THSD4, THY1, TIAM2, TIMP1, TIMP2, TIMP3
TIMP4, TINAG, TINAGL1, TKFC, TKT, TLL1, TLL2, TMBIM1, TMEM59, TMPRSS11A, TMPRSS11B, TMPRSS11D, TMPRSS11E, TMPRSS11F, TMPRSS13, TMPRSS2, TMPRSS4, TMPRSS6, TMSB4X, TMT1A, TMX1, TNF, TNFAIP3, TNFAIP6, TNFSF14, TNFSF15, TNIK, TOM1L1, TOR1A, TOR1B, TOR3A, TOR4A, TPI1, TPO, TPP1, TPSAB1, TPSB2, TPSD1, TPSG1, TREH, TREM2, TRHDE, TRIM75, TRMT10A, TSG101, TST, TTBK2, TTLL1, TTN, TUBA1A
TUBA4A, TUBB, TUBB1, TUBB2A, TUBB3, TUBB4A, TUBB4B, TUBB6, TUBB8, TUBB8B, TUFM, TUT4, TXN, TXNDC17, TXNDC5, TXNDC8, TXNRD1, TYK2, UBA1, UBE2D2, UBE2D3, UBE2G1, UBE2N, UBE2NL, UBE2V1, UCN, UEVLD, UFC1, UGDH, UGGT1, UGP2, UMODL1, UPB1, USP14, USPL1, UXS1, VASH1, VASH2, VAT1, VCAM1, VCAN, VCP, VEGFA, VIL1, VNN1, VNN2, VPS25, VPS4A, VPS4B, WARS1
WAS, WASL, WFDC1, WFDC10A, WFDC10B, WFDC11, WFDC12, WFDC13, WFDC2, WFDC3, WFDC5, WFDC8, WFDC9, WFIKKN1, WFIKKN2, WNT11, WNT5A, WWP1, WWP2, XDH, XPNPEP1, XPNPEP2, XRCC5, XRCC6, XYLT1, XYLT2, YARS1, YES1, YWHAB, YWHAE, YWHAG, ZDHHC1, ZMPSTE24

Category: extracell enzyme